A KEGG ortholog group

Functional classification
KEGG Orthology (KO) > Not Included in Pathway or Brite > Unclassified: metabolism > Cofactor metabolism

This ortholog is ubiquinone biosynthesis accessory factor UbiJ.
KEGG ortholog K03690
Symbol: ubiJ

Genes in model organisms
Escherichia coli K-12 MG1655: ubiJ
Pseudomonas aeruginosa PAO1: PA5064

Cross-references
COG: COG3165

References
Aussel L et al. ubiJ, a new gene required for aerobic growth and proliferation in macrophage, is involved in coenzyme Q biosynthesis in Escherichia coli and Salmonella enterica serovar Typhimurium. J Bacteriol 196:70-9 (2014) doi:10.1128/JB.01065-13
